# MINDY1
Organism: Homo sapiens
Identifier: Q8N5J2
Protein name: Ubiquitin carboxyl-terminal hydrolase MINDY-1

Regulation collected from pathway and interaction resources:
- AR (Androgen receptor) regulates transcription of MINDY1 [HTRIdb; PMID 20610535]
- FOXP3 (Forkhead box protein P3) regulates transcription of MINDY1 [HTRIdb; PMID 20554955]
- Binding partners, no direction known: NAA38 [HPRD, SPIKE; PMID 15231747, 17145710]

Intercellular roles and location: intracellular
NetPath pathways: Thymic stromal lymphopoietin (TSLP)